Reaction: PMF (MNXM01) [side 1] + 2-oxoglutarate (MNXM1368744) [side 2] + isocitrate(3-) (MNXM89661) [side 1] = PMF (MNXM01) [side 2] + 2-oxoglutarate (MNXM1368744) [side 1] + isocitrate(3-) (MNXM89661) [side 2]
Mass and charge balanced. Transport between compartments.
Compounds:
- PMF (MNXM01; mnx:PMF), H, charge 1, SMILES [H+]
- 2-oxoglutarate (MNXM1368744; chebi:16810), C5H4O5, charge -2, SMILES O=C([O-])CCC(=O)C(=O)[O-]
- isocitrate(3-) (MNXM89661; chebi:16087), C6H5O7, charge -3, SMILES O=C([O-])CC(C(=O)[O-])C(O)C(=O)[O-]

The same reaction in each source database:
- BiGG: 2-Oxoglutarate [cytosol] + H+ [mitochondrion] + Isocitrate [mitochondrion] = H+ [cytosol] + Isocitrate [cytosol] + 2-Oxoglutarate [mitochondrion]
- VMH: h [cytosol] + 2-Oxoglutarate [mitochondrion] + Isocitrate [cytosol] => h [mitochondrion] + 2-Oxoglutarate [cytosol] + Isocitrate [mitochondrion]

Names: Mitochondrial Carrier (MC)
EC numbers: 2.A.29.7.2
Source identifiers: BiGG r2385, VMH r2385
MetaNetX MNXR106265
